Equation: (2E,6E)-farnesyl diphosphate + H2O = 10-epi-gamma-eudesmol + diphosphate
Left side:
- (2E,6E)-farnesyl diphosphate [2-trans,6-trans-farnesyl diphosphate(3−)]: CHEBI:175763; formula C15H25O7P2, charge -3; SMILES CC(C)=CCC/C(C)=C/CC/C(C)=C/COP(=O)([O-])OP(=O)([O-])[O-]
- H2O [water]: CHEBI:15377; formula H2O, charge 0; SMILES O
Right side:
- 10-epi-gamma-eudesmol [10-epi-γ-eudesmol]: CHEBI:62514; formula C15H26O, charge 0; SMILES CC1=C2C[C@H](C(C)(C)O)CC[C@]2(C)CCC1
- diphosphate [diphosphate(3−)]: CHEBI:33019; formula HO7P2, charge -3; SMILES O=P([O-])([O-])OP(=O)([O-])O
Reaction SMILES (left to right): CC(C)=CCC/C(C)=C/CC/C(C)=C/COP(=O)([O-])OP(=O)([O-])[O-].[H]O[H]>>CC1=C2C[C@H](C(C)(C)O)CC[C@]2(C)CCC1.O=P([O-])([O-])OP(=O)([O-])O
Status: approved, chemically balanced.

Enzymes curated in Swiss-Prot (1 proteins, 1 organisms):
- Zingiber zerumbet (Shampoo ginger) (Amomum zerumbet): ZSS2 (B1B1U4; experimental; PMID:18242187)

Literature: PMID:18242187

Enzyme classification: EC 4.2.3.84, 10-epi-gamma-eudesmol synthase
Cross-references: MetaCyc RXN-10637; KEGG R09789
Rhea entry RHEA:30947.
